Automatic matches of the figure's words to Homo sapiens gene names (unchecked): AIP, TGFBI, SPOCK1, VCAN, MGP, BMP4, GREM1, THBS1, BMP2, GJA1, COL13A1, CAV1, CAV2, SFRP2, SFRP1, ACTA2, SMAD5, SMAD1, PPIF, ITPR3, MT1E, MT1F

Caption: “Tissue Development, Cardiovascular System Development and Function, Organismal Development.” This was the top most associated network according to IPA core analysis of the TM gene input set which included the microarray study by Fan et al. The TGF-β signaling pathway played an important role in this network.
Paper: Characterizing the “POAGome”: A bioinformatics-driven approach to primary open-angle glaucoma. Ian D. Danford, et al. Prog Retin Eye Res. ;58:89-114. PMC5464971, F7
Pathway figure: “Tissue Development, Cardiovascular System Development and Function, Organismal Development.” This was the top most associated network according to IPA core analysis of the TM gene input set which included the microarray study by Fan et al
